Equation: 2-alkyl-4-[(1H-indol-3-yl)methyl]-4,5-dihydro-1,3-oxazol-5-one + O2 = an (E)-alkyltryptazolone + H2O2
Left side:
- 2-alkyl-4-[(1H-indol-3-yl)methyl]-4,5-dihydro-1,3-oxazol-5-one [2-alkyl‐4-[(1H‐indol-3-yl)methyl]‐4,5-dihydro-1,3-oxazol‐5-one]: CHEBI:747699; formula C12H9N2O2R, charge 0
- O2 [dioxygen]: CHEBI:15379; formula O2, charge 0; SMILES O=O
Right side:
- an (E)-alkyltryptazolone: CHEBI:747656; formula C12H7N2O2R, charge 0
- H2O2 [hydrogen peroxide]: CHEBI:16240; formula H2O2, charge 0; SMILES OO
Status: approved, chemically balanced.
General form of 4 reaction(s):
- 2-propyl-4-[(1H-indol-3-yl)methyl]-4,5-dihydro-1,3-oxazol-5-one + O2 = (E)-propyltryptazolone + H2O2 (RHEA:88503)
- 2-butyl-4-[(1H-indol-3-yl)methyl]-4,5-dihydro-1,3-oxazol-5-one + O2 = (E)-butyltryptazolone + H2O2 (RHEA:88507)
- 2-pentyl-4-[(1H-indol-3-yl)methyl]-4,5-dihydro-1,3-oxazol-5-one + O2 = (E)-pentyltryptazolone + H2O2 (RHEA:88511)
- 2-heptyl-4-[(1H-indol-3-yl)methyl]-4,5-dihydro-1,3-oxazol-5-one + O2 = (E)-heptyltryptazolone + H2O2 (RHEA:88515)

Literature: PMID:41429352

Enzyme classification: EC 1.3.3.19, Oxidoreductases; Acting on the CH-CH group of donors; With oxygen as acceptor
Rhea entry RHEA:88259.
